A drug group

This drug group is Necuparanib.
KEGG drug group DG03098

[Members]
  D11764  Necuparanib (USAN/INN)
  D11765  Necuparanib sodium (USAN)
